Kars1 (MGI:MGI:1934754)
Organism: Mus musculus
Type: Gene Ontology causal activity model

Other statements:
- Kars1 (located in mitochondrion) [high throughput direct assay: PMID 18614015]